TSFM (Ts translation elongation factor, mitochondrial)
Signalling relations curated in SPIKE. Organism: Homo sapiens.

- Interacts with: MCC (Y2H) [PMID 17145710]; YWHAZ [PMID 15161933]